Candidate Homo sapiens genes, from OCR of the figure and alias matching: SMAD2, ZEB1, HEY1, LEF1, MMP2, ACTA2, COL1A1, CDH1, TGFBR1, TGFBR2

Caption: Binding of TGF-β to the TGF-β receptor induces activation of SMAD2/3 and p38 MAPK via phosphorylation. The SMAD2/3 pathway directly activates EMT-related transcription factors including SNAIL1, whereas the p38 MAPK pathway activates these factors via AP-1. EMT related genes are then up- or downregulated.
Paper: AM251 Suppresses Epithelial-Mesenchymal Transition of Renal Tubular Epithelial Cells. Tomoyo Yoshinaga, et al. PLoS One. 2016;11(12):e0167848. PMC5148003, F1
Pathway figure: AM251 Suppresses Epithelial-Mesenchymal Transition of Renal Tubular Epithelial Cells.
